Curated chemical-gene interactions, Comparative Toxicogenomics Database
Organism: Ursus maritimus

The compound results in increased activity of protein:
- NR1I2 (PMID 25680588)

Compound: SR 12813 (MeSH C100355)
